# Aluminum hydroxide (USP)
KEGG drug D02416
Also called: Aluminum hydroxide, dried (USP); Dried aluminum hydroxide gel (JP18); ALterna GEL (TN); Dialume (TN)

[Properties]
  Formula: AlH3O3
  Exact mass: 77.9898
  Mol weight: 78.00

[Efficacy]
  Antacid

[Class]
  Gastrointestinal agent
  DG01975  Agents for peptic ulcer
  DG01954  Antacid
  DG01680  Aluminum compounds antacid

[Classification]
  Anatomical Therapeutic Chemical (ATC) classification > A ALIMENTARY TRACT AND METABOLISM > A02 DRUGS FOR ACID RELATED DISORDERS > A02A ANTACIDS > A02AB Aluminium compounds > A02AB01 Aluminium hydroxide
  Therapeutic category of drugs in Japan > 2  Agents affecting individual organs > 23  Digestive organ agents > 234  Antacids > 2343  Aluminum-containing agents
  Risk category of Japanese OTC drugs > Second-class OTC drugs > Inorganic and organic chemicals > Aluminum hydroxide
  Drug groups > Gastrointestinal agent > DG01975  Agents for peptic ulcer > DG01954  Antacid > DG01680  Aluminum compounds antacid
  Drugs listed in the Japanese Pharmacopoeia > Chemicals

[Comment]
  Same as: C13391
  Therapeutic category: 2343
  ATC code: A02AB01
  Product: D02416<JP>
  Product (mixture): D04364<JP> D04393<JP> D08708<JP>

[Cross-references]
  CAS: 21645-51-2
  PubChem: 7849474
  NIKKAJI: J95.831J
